IQSEC ARFGEF family
Organism: Homo sapiens
Source: HGNC, mainclass

Members (3):
IQSEC1, IQSEC2, IQSEC3